Biosynthetic pathway of T-type resolvin family and other SPMs from docosahexaenoic acid
The Role of Endogenous Specialized Proresolving Mediators in Mast Cells and Their Involvement in Inflammation and Resolution. Nobuyuki Fukuishi, et al. Int J Mol Sci. 2025 Feb;26(4). PMC11855587, F5

Biosynthetic pathway of T-type resolvin family and other SPMs from docosahexaenoic acid. The “?” symbol means that the biosynthetic pathway is unclear

Automatic matches of the figure's words to Homo sapiens gene names (unchecked): PAF1, ALOX15, PDCD1, RPL17, SNCA, SPATA2
